Clarification of Arachidonic Acid Metabolic Pathway Intricacies
Clarification of Arachidonic Acid Metabolic Pathway Intricacies. Hatem Tallima. ACS Omega. 2021 Jun 22;6(24):15559-15563. PMC8223202, F4

Biosynthetic pathways of leukotrienes and lipoxins. Leukotriene A4 (LTA4), the product of lipoxygenase activity on ARA, undergoes a series of conversions to form lipoxins via the action of platelet lipoxygenase 12 (platelet 12-LOX) or to form other leukotrienes, LTB4, LTC4, LTD4, and LTE4, via the action of LTA4 hydrolase, glutathione-S-transferase, glutamyl transpeptidase, and cysteinyl-glycine dipeptidase, respectively.

Possible Homo sapiens genes, matched automatically to the figure's text: TUBB3, AP4B1, BHLHE23, IGBP1, ALOX12, ALOX15
